# Zdhhc4, zinc finger, DHHC-type containing 4 (Rattus norvegicus)

Lipid-related gene in the LIPID MAPS Proteome Database (LMP013242). Gene ID 304291. UniProt Q5FVR1.

Alternate names: probable palmitoyltransferase ZDHHC4; DHHC-4; zinc finger, DHHC domain containing 4; zinc finger DHHC domain-containing protein 4; membrane-associated DHHC4 zinc finger protein;
Map Location: 12p11
EC Number: 2.3.1.225
Catalytic Activity: Palmitoyl-CoA + [protein]-L-cysteine = [protein]-S-palmitoyl-L-cysteine + CoA.
Similarity: Belongs to the DHHC palmitoyltransferase family
Similarity: Contains 1 DHHC-type zinc finger
Subcellular Location: Membrane ; Multi-pass membrane protein .
GO function: protein-cysteine S-palmitoyltransferase activity (IEA); zinc ion binding (IEA)
GO component: integral component of membrane (IEA)
Domains: Zinc finger, DHHC-type, palmitoyltransferase